flagellar motor switch protein FliM flaii protein (fliM, PA1443)

Organism: Pseudomonas aeruginosa PAO1
Location: Cytoplasmic
General function: bacterial-type flagellum-dependent cell motility
Specific function: motor activity